Target: GEMIN7
Organism: Homo sapiens
Identifier: Q9H840
Protein name: Gem-associated protein 7

Regulation collected from pathway and interaction resources:
- Signalling regulators without a cited paper, each activates GEMIN7: AAAS, CLNS1A, CSNK1E, CSNK2A1, MAPK14, MKNK1, NUP153, NUP155, NUP188, NUP205, NUP210, NUP214, NUP35, NUP42, NUP43, NUP50, NUP85, NUP88, NUP93, NUP98, POM121, PRMT5, RAE1, RANBP2, SEH1L, TPR, WDR77 [Wang]
- Binding partners, no direction known: DDX20 [HINT, Wang; PMID 26496610, 33961781]; GEMIN2 [HINT, Wang; PMID 26496610, 33961781]; GEMIN5 [HINT, Wang; PMID 26496610, 33961781]; GEMIN6 [DIP, HINT, HPRD, HuRI, IntAct, Lit-BM-17, SPIKE, Wang; PMID 15939020, 12065586, 26496610, 33754639, 33961781, 16189514, 25416956, 31515488, 32296183]; GOLM1 [HPRD, SPIKE; PMID 16169070]; KAT5 [HPRD, SPIKE; PMID 16169070]; SMN1 [HINT, HPRD, SPIKE, Wang; PMID 11748230, 12065586, 19928837, 33961781, 16189514]; SNRPE [HINT, HPRD; PMID 12065586, 33961781]; STRAP [HINT, HPRD, IntAct, SPIKE; PMID 15848170, 26496610, 33961781]

Intercellular roles and location: intracellular